Text mining of the figure suggests these Homo sapiens genes: CYP1A1, CYP1B1, COMT, GSTP1
Text mining of the figure suggests these Mus musculus genes: Cyp1a1, Cyp1b1, Comt, gs, Gs, Gstp1

Caption: Oxidative estrogen metabolism causes DNA adduct formation. The estrogen metabolism pathway is regulated by oxidizing phase I and conjugating phase II enzymes. CYP1A1 and CYP1B1 catalyze the oxidation of E2 to catechol estrogens 2-OHE2 and 4-OHE2. The catechol estrogens are either methylated by COMT to methoxyestrogens (2-MeOE2, 2-OH-3-MeOE2, 4-MeOE2) or further oxidized by CYPs to semiquinones (E2-2,3-SQ, E2-3,4-SQ) and quinones (E2-2,3-Q, E2-3,4-Q). The estrogen quinones are conjugated by GSTP1 to GSH-conjugates (2-OHE2-1-SG, 2-OHE2-4-SG, 4-OHE2-2-SG). Alternatively, the quinones can form quinone-DNA adducts (e.g., 4-OHE2-N7-guanine, 2-OHE2-N2-deoxyguanosine) or cause oxidative adducts (e.g., 8-OH-deoxyguanosine) via reactive oxygen species resulting from redox-cycling between semiquinones and quinones. The three adducts and their estrone (E1) and adenine counterparts have been identified in human breast tissues., Recently, we demonstrated experimentally that CYP1B1-mediated oxidation of E2 in the presence of deoxyguanosine caused the formation of the 4-OHE2-N7-guanine adduct. Our results provide direct evidence that metabolism of the parent hormone can initiate DNA damage.
Paper: Estrogen Metabolism and Breast Cancer A Risk Model. Fritz F. Parl, et al. Ann N Y Acad Sci. ;1155:68-75. PMC5539950, F1
Pathway figure: Oxidative estrogen metabolism causes DNA adduct formation
